A drug

Properties
Formula: C18H23NO3
Exact mass: 301.1678
Mol weight: 301.38

Efficacy
Vasodilator (peripheral), beta2-Adrenergic receptor agonist

Targets
ADRB2

Pathways of the targets
Neuroactive ligand-receptor interaction (hsa04080)
Adrenergic signaling in cardiomyocytes (hsa04261)

Class
Cardiovascular agent
DG01456  Adrenergic receptor agonist
DG01455  beta-Adrenergic receptor agonist
DG01452  beta2-Adrenergic receptor agonist

Name of this drug: Isoxsuprine (INN)
KEGG drug D08092
Also called: Dilator (TN)

Classification
Anatomical Therapeutic Chemical (ATC) classification > C CARDIOVASCULAR SYSTEM > C04 PERIPHERAL VASODILATORS > C04A PERIPHERAL VASODILATORS > C04AA 2-amino-1-phenylethanol derivatives > C04AA01 Isoxsuprine
Drug groups > Cardiovascular agent > DG01456  Adrenergic receptor agonist > DG01455  beta-Adrenergic receptor agonist > DG01452  beta2-Adrenergic receptor agonist > DG00277  Isoxsuprine
Target-based classification of drugs > G Protein-coupled receptors > Rhodopsin family > Adrenaline > ADRB2

Comment
ATC code: C04AA01
Chemical structure group: DG00277
Product (DG00277): D01748<JP>

Cross-references
CAS: 395-28-8
PubChem: 96024782
LigandBox: D08092
J-GLOBAL: J5.719C
